ATAD3A (ATPase family, AAA domain containing 3A)
Signalling relations curated in SPIKE. Organism: Homo sapiens.

Interacts with: RIPK3 (IP) [PMID 14743216]; PTP4A3 (Y2H) [PMID 17145710, 17353931]; BRF2 (Y2H) [PMID 17145710, 17353931]; TNFRSF1B (IP) [PMID 14743216]; TNFRSF1A (IP) [PMID 14743216]; GRB2 (Y2H) [PMID 17145710]; TRADD (IP) [PMID 14743216]; CFTR (Y2H) [PMID 17145710]; RAB5IF (Y2H) [PMID 17145710, 17353931]; PSMD6 (Y2H) [PMID 17145710]